EC 2.7.1.167: D-glycero-beta-D-manno-heptose-7-phosphate kinase

Reaction catalysed:
- D-glycero-beta-D-manno-heptose 7-phosphate + ATP = D-glycero-beta-D-manno-heptose 1,7-bisphosphate + ADP + H(+)
Other names: D-beta-D-heptose-7-phosphate kinase; D-beta-D-heptose 7-phosphate kinase/D-beta-D-heptose 1-phosphate adenylyltransferase; D-beta-D-heptose 7-phosphotransferase; glycero-manno-heptose 7-phosphate kinase; heptose 7-phosphate kinase; HldE1 heptokinase
Comments:
- The bifunctional protein hldE includes D-glycero-beta-D-manno-heptose-7-phosphate kinase and D-glycero-beta-D-manno-heptose 1-phosphate adenylyltransferase activity (cf. EC 2.7.7.70).
- The enzyme is involved in biosynthesis of ADP-L-glycero-beta-D-manno-heptose, which is utilized for assembly of the lipopolysaccharide inner core in Gram-negative bacteria.
- The enzyme selectively produces D-glycero-beta-D-manno-heptose 1,7-bisphosphate.
Class: Transferases (EC 2.-.-.-) > Transferring phosphorus-containing groups (EC 2.7.-.-) > Phosphotransferases with an alcohol group as acceptor (EC 2.7.1.-)
Rhea reactions: D-glycero-beta-D-manno-heptose 7-phosphate + ATP = D-glycero-beta-D-manno-heptose 1,7-bisphosphate + ADP + H(+) (RHEA:27473)
Pathways recorded on its proteins:
- Nucleotide-sugar biosynthesis; ADP-L-glycero-beta-D-manno-heptose biosynthesis; ADP-L-glycero-beta-D-manno-heptose from D-glycero-beta-D-manno-heptose 7-phosphate (399)
- Bacterial outer membrane biogenesis; LPS core biosynthesis (18)
- Bacterial outer membrane biogenesis; LOS core biosynthesis (3)

Swiss-Prot proteins (200 in 200 organisms):
- Acidiphilium cryptum (strain JF-5): hldE (A5FVE7)
- Actinobacillus pleuropneumoniae (Haemophilus pleuropneumoniae): hldE (Q8GLU7)
- Actinobacillus pleuropneumoniae serotype 5b (strain L20): hldE (A3MZC0)
- Actinobacillus succinogenes (strain ATCC 55618 / DSM 22257 / CCUG 43843 / 130Z): hldE (A6VP06)
- Aeromonas hydrophila subsp. hydrophila (strain ATCC 7966 / DSM 30187 / BCRC 13018 / CCUG 14551 / JCM 1027 / KCTC 2358 / NCIMB 9240 / NCTC 8049): hldE (A0KPL4)
- Aeromonas salmonicida (strain A449): hldE (A4SIG6)
- Alcanivorax borkumensis (strain ATCC 700651 / DSM 11573 / NCIMB 13689 / SK2): hldE (Q0VM60)
- Aliarcobacter butzleri (strain RM4018) (Arcobacter butzleri): hldE (A8EVR4)
- Aliivibrio fischeri (strain ATCC 700601 / ES114) (Vibrio fischeri): hldE (Q5E2L7)
- Aliivibrio fischeri (strain MJ11) (Vibrio fischeri): hldE (B5FB67)
- Aliivibrio salmonicida (strain LFI1238) (Vibrio salmonicida (strain LFI1238)): hldE (B6ELZ7)
- Alkalilimnicola ehrlichii (strain ATCC BAA-1101 / DSM 17681 / MLHE-1): hldE (Q0A4T7)
- Azorhizobium caulinodans (strain ATCC 43989 / DSM 5975 / JCM 20966 / LMG 6465 / NBRC 14845 / NCIMB 13405 / ORS 571): hldE (A8I5B0)
- Azotobacter vinelandii (strain DJ / ATCC BAA-1303): hldE (C1DGT9)
- Blochmanniella floridana: hldE (Q7VQQ6)
- Blochmanniella pennsylvanica (strain BPEN): hldE (Q493X3)
- Bordetella bronchiseptica (strain ATCC BAA-588 / NCTC 13252 / RB50) (Alcaligenes bronchisepticus): rfaE (Q7WGU8)
- Bradyrhizobium diazoefficiens (strain JCM 10833 / BCRC 13528 / IAM 13628 / NBRC 14792 / USDA 110): hldE (Q89HR3)
- Bradyrhizobium sp. (strain BTAi1 / ATCC BAA-1182): hldE (A5EN78)
- Bradyrhizobium sp. (strain ORS 278): hldE (A4YYB6)
- Campylobacter concisus (strain 13826): hldE (A7ZE26)
- Campylobacter curvus (strain 525.92): hldE (A7GZF6)
- Campylobacter fetus subsp. fetus (strain 82-40): hldE (A0RQR9)
- Campylobacter jejuni (strain RM1221): hldE (Q5HTW1)
- Campylobacter jejuni subsp. doylei (strain ATCC BAA-1458 / RM4099 / 269.97): hldE (A7H2L7)
- Campylobacter jejuni subsp. jejuni serotype O:2 (strain ATCC 700819 / NCTC 11168): hldE (Q6TG09)
- Campylobacter jejuni subsp. jejuni serotype O:23/36 (strain 81-176): hldE (A1W0D6)
- Campylobacter jejuni subsp. jejuni serotype O:6 (strain 81116 / NCTC 11828): hldE (A8FMK8)
- Caulobacter sp. (strain K31): hldE (B0T663)
- Caulobacter vibrioides (strain ATCC 19089 / CIP 103742 / CB 15) (Caulobacter crescentus): hldE (Q9A2C5)
- Chromohalobacter israelensis (strain ATCC BAA-138 / DSM 3043 / CIP 106854 / NCIMB 13768 / 1H11) (Chromohalobacter salexigens): hldE (Q1R1M6)
- Citrifermentans bemidjiense (strain ATCC BAA-1014 / DSM 16622 / JCM 12645 / Bem) (Geobacter bemidjiensis): hldE (B5EEZ1)
- Citrobacter koseri (strain ATCC BAA-895 / CDC 4225-83 / SGSC4696): hldE (A8APT1)
- Coxiella burnetii (strain Dugway 5J108-111): hldE (A9KDJ2)
- Coxiella burnetii (strain RSA 331 / Henzerling II): hldE (A9N9S2)
- Coxiella burnetii (strain RSA 493 / Nine Mile phase I): hldE (Q83B60)
- Cronobacter sakazakii (strain ATCC BAA-894) (Enterobacter sakazakii): hldE (A7MP93)
- Desulfatibacillum aliphaticivorans: hldE (B8FB71)
- Dichelobacter nodosus (strain VCS1703A): hldE (A5EWS4)
- Ectopseudomonas mendocina (strain ymp) (Pseudomonas mendocina): hldE (A4XPU9)
- Edwardsiella ictaluri (strain 93-146): hldE (C5BHH2)
- Enterobacter sp. (strain 638): hldE (A4WEI4)
- Erwinia tasmaniensis (strain DSM 17950 / CFBP 7177 / CIP 109463 / NCPPB 4357 / Et1/99): hldE (B2VGJ9)
- Escherichia coli (strain 55989 / EAEC): hldE (B7LGY7)
- Escherichia coli (strain ATCC 8739 / DSM 1576 / NBRC 3972 / NCIMB 8545 / WDCM 00012 / Crooks): hldE (B1IRR4)
- Escherichia coli (strain K12 / DH10B): hldE (B1XG57)
- Escherichia coli (strain K12 / MC4100 / BW2952): hldE (C4ZQW9)
- Escherichia coli (strain K12): hldE (P76658)
- Escherichia coli (strain SE11): hldE (B6I423)
- Escherichia coli (strain SMS-3-5 / SECEC): hldE (B1LF43)
- Escherichia coli (strain UTI89 / UPEC): hldE (Q1R6S9)
- Escherichia coli O127:H6 (strain E2348/69 / EPEC): hldE (B7UIW0)
- Escherichia coli O139:H28 (strain E24377A / ETEC): hldE (A7ZRT3)
- Escherichia coli O157:H7: hldE (Q7AAQ7)
- Escherichia coli O157:H7 (strain EC4115 / EHEC): hldE (B5YR91)
- Escherichia coli O17:K52:H18 (strain UMN026 / ExPEC): hldE (B7ND40)
- Escherichia coli O1:K1 / APEC: hldE (A1AFX4)
- Escherichia coli O45:K1 (strain S88 / ExPEC): hldE (B7MAC8)
- Escherichia coli O6:H1 (strain CFT073 / ATCC 700928 / UPEC): hldE (Q8FDH5)
- Escherichia coli O6:K15:H31 (strain 536 / UPEC): hldE (Q0TD55)
- Escherichia coli O7:K1 (strain IAI39 / ExPEC): hldE (B7NJR5)
- Escherichia coli O8 (strain IAI1): hldE (B7LZK1)
- Escherichia coli O81 (strain ED1a): hldE (B7N0K1)
- Escherichia coli O9:H4 (strain HS): hldE (A8A4K6)
- Escherichia fergusonii (strain ATCC 35469 / DSM 13698 / CCUG 18766 / IAM 14443 / JCM 21226 / LMG 7866 / NBRC 102419 / NCTC 12128 / CDC 0568-73): hldE (B7LQC9)
- Geobacter metallireducens (strain ATCC 53774 / DSM 7210 / GS-15): hldE (Q39X60)
- Geobacter sulfurreducens (strain ATCC 51573 / DSM 12127 / PCA): hldE (Q74BF6)
- Geotalea uraniireducens (strain Rf4) (Geobacter uraniireducens): hldE (A5G6F4)
- Gluconacetobacter diazotrophicus (strain ATCC 49037 / DSM 5601 / CCUG 37298 / CIP 103539 / LMG 7603 / PAl5): hldE (A9HDB1)
- Gluconobacter oxydans (strain 621H) (Gluconobacter suboxydans): hldE (Q5FS52)
- Granulibacter bethesdensis (strain ATCC BAA-1260 / CGDNIH1): hldE (Q0BUU1)
- Haemophilus ducreyi (strain 35000HP / ATCC 700724): hldE (Q7VM30)
- Haemophilus influenzae (strain 86-028NP): hldE (Q4QKN8)
- Haemophilus influenzae (strain ATCC 51907 / DSM 11121 / KW20 / Rd): hldE (O05074)
- Haemophilus influenzae (strain PittEE): hldE (A5UCC3)
- Haemophilus influenzae (strain PittGG): hldE (A5UEH8)
- Hahella chejuensis (strain KCTC 2396): hldE (Q2SN34)
- Halorhodospira halophila (strain DSM 244 / SL1) (Ectothiorhodospira halophila (strain DSM 244 / SL1)): hldE (A1WZB3)
- Helicobacter acinonychis (strain Sheeba): hldE (Q17WK1)
- Helicobacter hepaticus (strain ATCC 51449 / 3B1): hldE (Q7VFZ3)
- Helicobacter pylori (strain ATCC 700392 / 26695) (Campylobacter pylori): hldE (O25529)
- Helicobacter pylori (strain DSM 105292 / G27): hldE (B5Z7L8)
- Helicobacter pylori (strain HPAG1): hldE (Q1CT14)
- Helicobacter pylori (strain J99 / ATCC 700824) (Campylobacter pylori J99): hldE (Q9ZKZ0)
- Helicobacter pylori (strain P12): hldE (B6JM82)
- Helicobacter pylori (strain Shi470): hldE (B2USX2)
- Histophilus somni (strain 129Pt) (Haemophilus somnus): hldE (Q0I1X5)
- Hydrogenovibrio crunogenus (strain DSM 25203 / XCL-2) (Thiomicrospira crunogena): hldE (Q31IC2)
- Hyphomonas neptunium (strain ATCC 15444): hldE (Q0C190)
- Klebsiella pneumoniae subsp. pneumoniae (strain ATCC 700721 / MGH 78578): hldE (A6TE31)
- Klebsiella variicola (strain 342) (Klebsiella pneumoniae): hldE (B5XU40)
- Koribacter versatilis (strain Ellin345): hldE (Q1IJZ0)
- Magnetococcus marinus (strain ATCC BAA-1437 / JCM 17883 / MC-1): hldE (A0L7X0)
- Mannheimia succiniciproducens (strain KCTC 0769BP / MBEL55E): hldE (Q65T41)
- Marinobacter nauticus (strain ATCC 700491 / DSM 11845 / VT8) (Marinobacter aquaeolei): hldE (A1TYR4)
- Marinomonas sp. (strain MWYL1): hldE (A6W0Z9)
- Mesorhizobium japonicum (strain LMG 29417 / CECT 9101 / MAFF 303099) (Mesorhizobium loti (strain MAFF 303099)): hldE (Q98I54)
- Methylobacillus flagellatus (strain ATCC 51484 / DSM 6875 / VKM B-1610 / KT): hldE (Q1H3A0)
- Methylococcus capsulatus (strain ATCC 33009 / NCIMB 11132 / Bath): hldE (Q607M3)
- Nitratiruptor sp. (strain SB155-2): hldE (A6Q4Z6)
- Nitrobacter hamburgensis (strain DSM 10229 / NCIMB 13809 / X14): hldE (Q1QNS3)
- Nitrobacter winogradskyi (strain ATCC 25391 / DSM 10237 / CIP 104748 / NCIMB 11846 / Nb-255): hldE (Q3STQ8)
- Nitrosococcus oceani (strain ATCC 19707 / BCRC 17464 / JCM 30415 / NCIMB 11848 / C-107): hldE (Q3J7Y0)
- Paramagnetospirillum magneticum (strain ATCC 700264 / AMB-1) (Magnetospirillum magneticum): hldE (Q2W993)
- Parvibaculum lavamentivorans (strain DS-1 / DSM 13023 / NCIMB 13966): hldE (A7HUC7)
- Pasteurella multocida (strain Pm70): hldE (Q9CME6)
- Pectobacterium atrosepticum (strain SCRI 1043 / ATCC BAA-672) (Erwinia carotovora subsp. atroseptica): hldE (Q6D164)
- Pectobacterium carotovorum subsp. carotovorum (strain PC1): hldE (C6DDL3)
- Pelobacter propionicus (strain DSM 2379 / NBRC 103807 / OttBd1): hldE (A1AV12)
- Photobacterium profundum (strain SS9): hldE (Q6LUZ5)
- Photorhabdus laumondii subsp. laumondii (strain DSM 15139 / CIP 105565 / TT01) (Photorhabdus luminescens subsp. laumondii): hldE (Q7N0C3)
- Proteus mirabilis (strain HI4320): hldE (B4EW46)
- Pseudoalteromonas translucida (strain TAC 125): hldE (Q3IHX7)
- Pseudomonas aeruginosa (strain ATCC 15692 / DSM 22644 / CIP 104116 / JCM 14847 / LMG 12228 / 1C / PRS 101 / PAO1): hldE (Q9HUG9)
- Pseudomonas aeruginosa (strain LESB58): hldE (B7V388)
- Pseudomonas aeruginosa (strain UCBPP-PA14): hldE (Q02F21)
- Pseudomonas entomophila (strain DSM 28517 / CCUG 61470 / CECT 7985 / L48): hldE (Q1I411)
- Pseudomonas fluorescens (strain ATCC BAA-477 / NRRL B-23932 / Pf-5): hldE (Q4KJA9)
- Pseudomonas fluorescens (strain Pf0-1): hldE (Q3KJ28)
- Pseudomonas fluorescens (strain SBW25): hldE (C3KDB8)
- Pseudomonas paraeruginosa (strain DSM 24068 / PA7) (Pseudomonas aeruginosa (strain PA7)): hldE (A6VDB5)
- Pseudomonas putida (strain ATCC 47054 / DSM 6125 / CFBP 8728 / NCIMB 11950 / KT2440): hldE (Q88D93)
- Pseudomonas putida (strain ATCC 700007 / DSM 6899 / JCM 31910 / BCRC 17059 / LMG 24140 / F1): hldE (A5W9W6)
- Pseudomonas putida (strain GB-1): hldE (B0KL32)
- Pseudomonas putida (strain W619): hldE (B1J331)
- Pseudomonas savastanoi pv. phaseolicola (strain 1448A / Race 6) (Pseudomonas syringae pv. phaseolicola (strain 1448A / Race 6)): hldE (Q48P39)
- Pseudomonas syringae pv. syringae (strain B728a): hldE (Q4ZZ15)
- Pseudomonas syringae pv. tomato (strain ATCC BAA-871 / DC3000): hldE (Q87VF4)
- Psychromonas ingrahamii (strain DSM 17664 / CCUG 51855 / 37): hldE (A1SZY2)
- Rhodopseudomonas palustris (strain ATCC BAA-98 / CGA009): hldE (Q6N2R5)
- Rhodopseudomonas palustris (strain BisA53): hldE (Q07RN1)
- Rhodopseudomonas palustris (strain BisB18): hldE (Q219E2)
- Rhodopseudomonas palustris (strain BisB5): hldE (Q13AN7)
- Rhodopseudomonas palustris (strain HaA2): hldE (Q2IZP7)
- Rhodopseudomonas palustris (strain TIE-1): hldE (B3QJ47)
- Rhodospirillum rubrum (strain ATCC 11170 / ATH 1.1.1 / DSM 467 / LMG 4362 / NCIMB 8255 / S1): hldE (Q2RY67)
- Salmonella agona (strain SL483): hldE (B5F696)
- Salmonella arizonae (strain ATCC BAA-731 / CDC346-86 / RSK2980): hldE (A9MPW3)
- Salmonella choleraesuis (strain SC-B67): hldE (Q57JQ9)
- Salmonella dublin (strain CT_02021853): hldE (B5FHT5)
- Salmonella enteritidis PT4 (strain P125109): hldE (B5QZ36)
- Salmonella gallinarum (strain 287/91 / NCTC 13346): hldE (B5REF8)
- Salmonella heidelberg (strain SL476): hldE (B4TI51)
- Salmonella newport (strain SL254): hldE (B4T670)
- Salmonella paratyphi A (strain AKU_12601): hldE (B5BG11)
- Salmonella paratyphi A (strain ATCC 9150 / SARB42): hldE (Q5PC86)
- Salmonella paratyphi B (strain ATCC BAA-1250 / SPB7): hldE (A9N5X8)
- Salmonella paratyphi C (strain RKS4594): hldE (C0PYX3)
- Salmonella schwarzengrund (strain CVM19633): hldE (B4TVT4)
- Salmonella typhi: hldE (Q8XEW9)
- Salmonella typhimurium (strain LT2 / SGSC1412 / ATCC 700720): hldE (Q7CPR9)
- Serratia proteamaculans (strain 568): hldE (A8GJU3)
- Shewanella amazonensis (strain ATCC BAA-1098 / SB2B): hldE (A1S3I3)
- Shewanella baltica (strain OS155 / ATCC BAA-1091): hldE (A3D837)
- Shewanella baltica (strain OS185): hldE (A6WJS7)
- Shewanella baltica (strain OS195): hldE (A9L2P0)
- Shewanella baltica (strain OS223): hldE (B8EE43)
- Shewanella denitrificans (strain OS217 / ATCC BAA-1090 / DSM 15013): hldE (Q12RC7)
- Shewanella frigidimarina (strain NCIMB 400): hldE (Q07Y78)
- Shewanella halifaxensis (strain HAW-EB4): hldE (B0TTF2)
- Shewanella loihica (strain ATCC BAA-1088 / PV-4): hldE (A3QAN3)
- Shewanella oneidensis (strain ATCC 700550 / JCM 31522 / CIP 106686 / LMG 19005 / NCIMB 14063 / MR-1): hldE (Q8EAZ2)
- Shewanella pealeana (strain ATCC 700345 / ANG-SQ1): hldE (A8H086)
- Shewanella piezotolerans (strain WP3 / JCM 13877): hldE (B8CVJ1)
- Shewanella putrefaciens (strain CN-32 / ATCC BAA-453): hldE (A4Y9Z9)
- Shewanella sediminis (strain HAW-EB3): hldE (A8FZZ3)
- Shewanella sp. (strain ANA-3): hldE (A0KTG8)
- Shewanella sp. (strain MR-4): hldE (Q0HFL0)
- Shewanella sp. (strain MR-7): hldE (Q0HYC0)
- Shewanella sp. (strain W3-18-1): hldE (A1RGD1)
- Shigella boydii serotype 18 (strain CDC 3083-94 / BS512): hldE (B2U1F7)
- Shigella boydii serotype 4 (strain Sb227): hldE (Q31WY3)
- Shigella dysenteriae serotype 1 (strain Sd197): hldE (Q32BR2)
- Shigella flexneri: hldE (Q7UBI8)
- Shigella flexneri serotype 5b (strain 8401): hldE (Q0T0L1)
- Shigella sonnei (strain Ss046): hldE (Q3YXJ0)
- Sodalis glossinidius (strain morsitans): hldE (Q2NWD9)
- Streptomyces coelicolor (strain ATCC BAA-471 / A3(2) / M145): hldE (Q9Z5B5)
- Stutzerimonas stutzeri (strain A1501) (Pseudomonas stutzeri): hldE (A4VR47)
- Sulfurimonas denitrificans (strain ATCC 33889 / DSM 1251) (Thiomicrospira denitrificans (strain ATCC 33889 / DSM 1251)): hldE (Q30T22)
- Syntrophotalea carbinolica (strain DSM 2380 / NBRC 103641 / GraBd1) (Pelobacter carbinolicus): hldE (Q3A526)
- Trichlorobacter lovleyi (strain ATCC BAA-1151 / DSM 17278 / SZ) (Geobacter lovleyi): hldE (B3E5M9)
- Vibrio atlanticus (strain LGP32) (Vibrio splendidus (strain Mel32)): hldE (B7VIX1)
- Vibrio campbellii (strain ATCC BAA-1116): hldE (A7MWN3)
- Vibrio cholerae serotype O1 (strain ATCC 39541 / Classical Ogawa 395 / O395): hldE (A5F5J2)
- Vibrio cholerae serotype O1 (strain M66-2): hldE (C3LQY0)
- Vibrio parahaemolyticus serotype O3:K6 (strain RIMD 2210633): hldE (Q87SJ9)
- Vibrio vulnificus (strain CMCP6): hldE (Q8DEH7)
- Vibrio vulnificus (strain YJ016): hldE (Q7MNY3)
- Wolinella succinogenes (strain ATCC 29543 / DSM 1740 / CCUG 13145 / JCM 31913 / LMG 7466 / NCTC 11488 / FDC 602W) (Vibrio succinogenes): hldE (Q7M9U1)
- Yersinia enterocolitica serotype O:8 / biotype 1B (strain NCTC 13174 / 8081): hldE (A1JQV6)
- Yersinia pestis: hldE (Q8ZI60)
- Yersinia pestis (strain Pestoides F): hldE (A4THT9)
- Yersinia pestis bv. Antiqua (strain Angola): hldE (A9R7D5)
- Yersinia pestis bv. Antiqua (strain Antiqua): hldE (Q1C374)
- Yersinia pestis bv. Antiqua (strain Nepal516): hldE (Q1CMD4)
- Yersinia pseudotuberculosis serotype I (strain IP32953): hldE (Q665V3)
- Yersinia pseudotuberculosis serotype IB (strain PB1/+): hldE (B2K2H4)
- Yersinia pseudotuberculosis serotype O:1b (strain IP 31758): hldE (A7FE79)
- Yersinia pseudotuberculosis serotype O:3 (strain YPIII): hldE (B1JM26)
